EC 1.4.1.11: L-erythro-3,5-diaminohexanoate dehydrogenase (BRENDA)
Reaction: L-erythro-3,5-diaminohexanoate + H2O + NAD+ = (S)-5-amino-3-oxohexanoate + NH3 + NADH + H+
Class: Oxidoreductases > Acting on the CH-NH2 group of donors > With NAD+ or NADP+ as acceptor
Synonyms: dehydrogenase, L-3,5-diaminohexanoate, L-3,5-diaminohexanoate dehydrogenase, L-erythro-3,5-diaminohexanoate dehydrogenase
BRENDA pathways: lysine metabolism
KEGG pathways: Lysine degradation
MetaCyc pathways: L-lysine fermentation to acetate and butanoate

Protein:
- Brevibacterium L5, Clostridium sp., Clostridium sp. SB4 [Hong 1973, Baker 1972]

Natural substrates and products:
- L-erythro-3,5-diaminohexanoate + H2O + NAD+ -> 5-amino-3-oxohexanoate + NH3 + NADH + H+ (enzyme is involved in lysine degradation); Clostridium sp., Clostridium sp. SB4 [Baker 1972]
- L-erythro-3,5-diaminohexanoate + H2O + NAD+ <=> 5-amino-3-oxohexanoate + NH3 + NADH + H+ (3-keto-5-aminohexanoate has the (5S) configuration. First step in the decomposition of 3,5-diaminohexanoate by the aerobic Brevibacterium L5); Brevibacterium L5 [Hong 1973]

Substrates and products:
- L-erythro-3,5-diaminohexanoate + H2O + NAD+ <=> 5-amino-3-oxohexanoate + NADH + NH4+ (the equilibrium of the dehydrogenase reaction is more favorable for amino acid oxidation than are the equilibria of other similar reactions); Clostridium sp., Clostridium sp. SB4 [Baker 1972]
- L-erythro-3,5-diaminohexanoate + H2O + NAD+ <=> 5-amino-3-oxohexanoate + NH3 + NADH + H+ (3-keto-5-aminohexanoate has the (5S) configuration); Brevibacterium L5 [Hong 1973]

Cofactors:
- activity with NADP+ is 1.3% of the activity with NAD+; Clostridium sp. [Baker 1972]
- 3-acetylpyridine-NAD+ (70% of activity with NAD+, activity with NADP is 1.3% of the activity with NAD+); Clostridium sp. [Baker 1972]
- NAD+; Brevibacterium L5 [Hong 1973]
- NAD+ (NAD+ is most active cofactor); Clostridium sp. [Baker 1972]

Inhibitors (-):
- D-erythro-3,5-diaminohexanoate (non-competitive inhibitor of L-erythro-3,5-diaminohexanoate); Clostridium sp. [Baker 1972]
- DL-threo-3,5-diaminohexanoate (partial inhibition by concentrations above 0.3 mM, pH 6.8); Clostridium sp. [Baker 1972]
- L-erythro-3,5-diaminohexanoate; Brevibacterium L5 [Hong 1973]
- NADH (dimeric and tetrameric form of enzyme: product inhibition, competitive inhibitor to NAD+ and uncompetitive inhibitor to 5-amino-3-oxohexanoate); Clostridium sp. [Baker 1972]

Ki:
- 0.004 mM for NADH (pH 6.8, 24°C, tetrameric form of enzyme); Clostridium sp. [Baker 1972]
- 0.5 mM for D-erythro-3,5-diaminohexanoate (pH 6.7, 24°C); Clostridium sp. [Baker 1972]
- 1.2 mM for DL-threo-3,5-diaminohexanoate (pH 6.7, 24°C); Clostridium sp. [Baker 1972]
- 16 mM for NADH (pH 6.6, 24°C, dimeric form of enzyme); Clostridium sp. [Baker 1972]

KM:
- 0.074 mM for NADH (pH 7.0, 23°C); Clostridium sp. [Baker 1972]
- 0.13 mM for NAD+ (pH 6.6, 24°C, dimeric form of enzyme); Clostridium sp. [Baker 1972]
- 0.18 mM for L-erythro-3,5-diaminohexanoate (pH 6.8, 24°C, tetrameric form of enzyme, pH 6.8); Clostridium sp. [Baker 1972]
- 0.22 mM for L-erythro-3,5-diaminohexanoate (pH 6.8, 24°C, tetrameric form of enzyme, above pH 6.8); Clostridium sp. [Baker 1972]
- 0.25 mM for L-erythro-3,5-diaminohexanoate (pH 6.6, 24°C, dimeric form of enzyme, pH 6.6); Clostridium sp. [Baker 1972]
- 0.26 mM for 5-amino-3-oxohexanoate (pH 7.0, 23°C); Clostridium sp. [Baker 1972]
- 0.28 mM for NAD+ (pH 6.8, 24°C, tetrameric form of enzyme); Clostridium sp. [Baker 1972]
- 0.75 mM for L-erythro-3,5-diaminohexanoate (pH 9.3); Brevibacterium L5 [Hong 1973]
- 0.77 mM for L-erythro-3,5-diaminohexanoate (pH 6.8, 24°C, tetrameric form of enzyme, pH 7.6 and pH 8.9); Clostridium sp. [Baker 1972]
- 140 mM for NH4+ (pH 7.0, 23°C); Clostridium sp. [Baker 1972]

Specific activity:
- 34 µmol/min/mg; Clostridium sp. [Baker 1972]

Subunits:
- the enzyme can exist in at least two forms which have different specific activities. The more active form is favored by a high concentration of enzyme and by the presence of a saturating level of L-erythro-3,5-diaminohexanoate and of high concentrations of various salts of which ammonium chloride, Tris chloride, and sodium EDTA are most effective. The less active form is favored by a low concentration of enzyme and low ionic strength; Clostridium sp. [Baker 1972]
- dimer (2 * 37000, the dimer is about one third as active as the tetramer, SDS-PAGE); Clostridium sp. [Baker 1972]
- tetramer (4 * 37000, the dimer is about one third as active as the tetramer, SDS-PAGE); Clostridium sp. [Baker 1972]

Molecular weight:
- 135000 Da (tetramer, gel filtration); Clostridium sp. [Baker 1972]
- 37000 Da (2 * 37000, the dimer is about one third as active as the tetramer, SDS-PAGE); Clostridium sp. [Baker 1972]
- 37000 Da (4 * 37000, the dimer is about one third as active as the tetramer, SDS-PAGE); Clostridium sp. [Baker 1972]
- 68000 Da (dimer, gel filtration); Clostridium sp. [Baker 1972]
- 71000 Da (gel filtration); Brevibacterium L5 [Hong 1973]

pH optimum:
- 9.3; Brevibacterium L5 [Hong 1973]

pH range:
- 8.3-10.2 (pH 8.3: about 55% of maximal activity, pH 10.2: about 60% of maximal activity); Brevibacterium L5 [Hong 1973]

pH stability:
- 6-7 (the pH at which the enzyme is most stable depends on the buffer, but generally it is between 6 and 7); Clostridium sp. [Baker 1972]
- 7-8.5 (enzyme is most stable between pH 7.0 and 8.5); Brevibacterium L5 [Hong 1973]
- 7.8 (in the absence of glycerol the enzyme dissociates and inactivates at pH 7.8 or above); Clostridium sp. [Baker 1972]

Thermal stability:
- 4 °C (in absence of glycerol and EDTA, half-life is 100 h); Clostridium sp. [Baker 1972]

Stability:
- enzyme is very unstable in crude extracts and to dilution in buffer, purified enzyme is only partially inactivated by dilution in a solution of low ionic strength; Clostridium sp. [Baker 1972]

Storage:
- -20°C, 4 months, enzyme in cells extract is stable for 4 months; Brevibacterium L5 [Hong 1973]
- 12°C, 100 mM EDTA, pH 6.8, 5 months, 50% loss of activity; Clostridium sp. [Baker 1972]
- 4°C, suspension in ammonium sulfate, 6 months, no detectable loss of activity; Clostridium sp. [Baker 1972]

Names used:
- L-erythro-3,5-diaminohexanoate dehydrogenase; Clostridium sp. [Baker 1972]

References:
[Hong 1973] Hong, S.C.L.; Barker, H.A. Aerobic metabolism of 3,5-diaminohexanoate in a Brevibacterium. Purification of 3,5-diaminohexanoate dehydrogenase and degradation of 3-keto-5-aminohexanoate (1973), J. Biol. Chem., 248, 41-49.
[Baker 1972] Baker, J.J.; Jeng, I.; Barker, H.A. Purification and properties of L-erythro-3,5-diaminohexanoate dehydrogenase from a lysine-fermenting Clostridium (1972), J. Biol. Chem., 247, 7724-7734.